Organism: Pseudomonas aeruginosa PAO1
Location: Cell inner membrane; Multi-pass membrane protein
General function: Involved in transporter activity
Specific function: Part of the binding-protein-dependent transport system for ferric enterobactin. Probably responsible for the translocation of the substrate across the membrane

## Pathways
Biosynthesis of siderophore group nonribosomal peptides (PW000760); ABC transporters (pae02010)

## Gene Ontology
Component: cell part; membrane
Function: transporter activity
Process: establishment of localization; transport

Protein: Ferric enterobactin transport system permease protein fepG (fepG, PA4161)